Organism: Mus musculus
Assembly: Heterotrimer

Components:
Nfya (Nuclear transcription factor Y subunit alpha, UniProt P23708), 1 copy
Nfyb (Nuclear transcription factor Y subunit beta, UniProt P63139), 1 copy
Nfyc (Nuclear transcription factor Y subunit gamma, UniProt P70353), 1 copy

Evidence: biological system reconstruction evidence based on orthology evidence used in manual assertion (ECO:0005544)
References: PMID 23449390

Complex: CCAAT-binding factor complex
Complex Portal accession: CPX-89
Also called: CBF complex; Nuclear transcription factor Y complex; NF-Y transcription factor complex; CCAAT box DNA-binding factor complex

Transcription factor which binds to the CCAAT box, which occurs in 30% of eukaryotic promoters and appears to be crucial for promoter activity. May also play a role in histone methylations and some acetylations through recruitment of relevant enzymes to active promoters.

Properties: The head-to-tail assembly of NF-YB and NF-YC subunits provides a stable-compact dimeric scaffold, ready for association of NF-YA and DNA binding.

Gene Ontology: CCAAT-binding factor complex (GO:0016602); RNA polymerase II transcription regulatory region sequence-specific DNA binding transcription factor activity involved in positive regulation of transcription (GO:0001228); positive regulation of transcription from RNA polymerase II promoter (GO:0045944); RNA polymerase II regulatory region sequence-specific DNA binding (GO:0000977); histone acetyltransferase activity (GO:0004402)